Pathway figure: Overview of current understanding of the pathogenesis of HIT
Paper: Molecular and cellular pathogenesis of heparin-induced thrombocytopenia (HIT). Lubica Rauova, et al. Autoimmun Rev. 2018 Oct;17(10):1046-1052. PMC6201246, F6
Text mining of the figure suggests these Homo sapiens genes: PF4, C3, VWF, ELL

Caption: Overview of current understanding of the pathogenesis of HIT. Step 1 (Inception): The afferent arm of the immune response is shown in the upper panel. Polyreactive IgM antibodies (cross)react with PF4 complexed with heparin, activating the classic pathway of complement and forming C3c-containing immune complexes that bind to B-cell C21 and likely accelerate antigen presentation. The efferent arm shown in the lower panel can be conceptually subdivided into two sequential processes. In Step 2 (Activation), PF4-containing complexes can bind to cell surface glycosaminoglycans (GAGs) and/or FcγRIIA (left side) or they may incorporate within or, more likely, form on cell surfaces bound to GAGs. These immune complexes activate FcγRIIA-dependent intracellular signaling pathways on platelets, monocytes and neutrophils and complement-mediated activation of the endothelial cells leading to a prothrombotic state. Step 3 (Propagation/Amplification) involves: a) the expression of tissue factor and generation of thrombin back-activates target cells releasing additional PF4 and b) large polymeric products from the activated cells, including DNA-containing NETs by granulocytes and von Willebrand Factor by endothelial cells that bind PF4 and therby provide additional sources of HIT antigen. Activated cells also release polyphosphates that bind PF4 and HIT antibody. Mixed polymeric complexes may form as shown at the extreme right. The net effect of Steps 2 and 3 is a feed-forward amplification loop that may help explain the intense and protracted prothrombotic clinical presentation of HIT, which persists even after heparin has been discontinued.
